Organism: Anaeromyxobacter sp. (strain K)

Sub-pathway: 1-deoxy-D-xylulose 5-phosphate from D-glyceraldehyde 3-phosphate and pyruvate
Step 1 of 1: 1-deoxy-D-xylulose-5-phosphate synthase, gene dxs (AnaeK_1157), UniProt B4UHF5, EC 2.2.1.7
  D-glyceraldehyde 3-phosphate + pyruvate + H(+) = 1-deoxy-D-xylulose 5-phosphate + CO2 [RHEA:12605]
  Cofactors: Mg(2+), thiamine diphosphate
  Evidence for the pathway: by sequence model

Pathway: 1-deoxy-D-xylulose 5-phosphate biosynthesis (metabolic intermediate biosynthesis) in Anaeromyxobacter sp. (strain K).
